Glycan degradation: steps and enzymes across species

Class: Glycan degradation. Curated in 2 organisms.

Members:
- Beta-D-galactofuranosidase xynD (EC 3.2.1.-), 1 protein
- Beta-N-acetylhexosaminidase Amuc_0868 (EC 3.2.1.52, 3.2.1.53), 1 protein: Hydrolysis of terminal non-reducing N-acetyl-D-hexosamine residues in N-acetyl-beta-D-hexosaminides.; Hydrolysis of terminal non-reducing N-acetyl-D-galactosamine residues in N-acetyl-beta-D-galactosaminides.; a beta-D-GalNAc-(1->3)-alpha-D-Gal-(1->3)-[alpha-L-Fuc-(1->2)]-beta-D-Gal-(1->4)-beta-D-GlcNAc derivative + H2O = an alpha-D-Gal-(1->3)-[alpha-L-Fuc-(1->2)]-beta-D-Gal-(1->4)-beta-D-GlcNAc derivative + N-acetyl-D-galactosamine
- Alpha-(1,3)-galactosidase B (EC 3.2.1.n1, 3.2.1.n2, 3.2.1.22), 1 protein: Hydrolysis of terminal, non-reducing branched (1->3)-alpha-D-galactosidic residues, producing free D-galactose.; Hydrolysis of terminal, non-reducing linear (1->3)-alpha-D-galactosidic residues, producing free D-galactose.; Hydrolysis of terminal, non-reducing alpha-D-galactose residues in alpha-D-galactosides, including galactose oligosaccharides, galactomannans and galactolipids.; an alpha-D-Gal-(1->3)-[alpha-L-Fuc-(1->2)]-beta-D-Gal-(1->4)-beta-D-GlcNAc derivative + H2O = an alpha-L-Fuc-(1->2)-beta-D-Gal-(1->3)-beta-D-GlcNAc derivative + D-galactose
